# Pirbuterol
KEGG compound C07807

Properties:
Formula: C12H20N2O3
Exact mass: 240.1474
Mol weight: 240.30

Comment:
Same as: D08387

Cross-references:
CAS: 38677-81-5
PubChem: 10009
NIKKAJI: J16.427E
